# GPI-anchor transamidase complex
Organism: Saccharomyces cerevisiae S288C
Source: CYC2008 curated catalogue

Subunits:
GAA1
GAB1
GPI16
GPI17
GPI8

Method: Affinity Capture-Western
References: PMID 15075373